Ortholog: two-component system, LuxR family, secretion system response regulator SsrB
KEGG ortholog K14979
Symbol: ssrB

## Pathways
Two-component system (map02020)

## Functional classification
KEGG Orthology (KO) > Brite Hierarchies > Protein families: signaling and cellular processes > Two-component system
Two-component system > LuxR family > SsrA-SsrB

## Cross-references
COG: COG2197
GO: 0000156

## References
Lober S et al. Regulation of Salmonella pathogenicity island 2 genes by independent environmental signals. Int J Med Microbiol 296:435-47 (2006) doi:10.1016/j.ijmm.2006.05.001
Fass E and Groisman EA. Control of Salmonella pathogenicity island-2 gene expression. Curr Opin Microbiol 12:199-204 (2009) doi:10.1016/j.mib.2009.01.004
